OLA1 (SGD:S000000229)
GO-CAM causal activity model. Organism: Saccharomyces cerevisiae S288C.

Annotated activities:
- OLA1 has ATP hydrolysis activity [direct assay: PMID 17430889]
Other statements:
- OLA1 (located in cytoplasm) [direct assay: PMID 10684247]